3,4-Dichloro-N-methyl-N-(2-(1-pyrrolidinyl)-cyclohexyl)-benzeneacetamide, (trans)-Isomer
Sus scrofa, Comparative Toxicogenomics Database, MeSH D019900

Interactions in context:
- 3,4-Dichloro-N-methyl-N-(2-(1-pyrrolidinyl)-cyclohexyl)-benzeneacetamide, (trans)-Isomer inhibits the reaction [AGT protein results in increased secretion of Aldosterone] (PMID 22100847)
- 3,4-Dichloro-N-methyl-N-(2-(1-pyrrolidinyl)-cyclohexyl)-benzeneacetamide, (trans)-Isomer inhibits the reaction [OPRK1 protein results in increased transport of Barium] (PMID 12031848)
